Pathway figure: NCKAP1 improves patient outcome and inhibits cell growth by enhancing Rb1/p53 activation in hepatocellular carcinoma
Paper: NCKAP1 improves patient outcome and inhibits cell growth by enhancing Rb1/p53 activation in hepatocellular carcinoma. Xiao-ping Zhong, et al. Cell Death Dis. 2019 May;10(5):369. PMC6506474, F8
Possible Homo sapiens genes, matched automatically to the figure's text: RB1, RBM45, WARS1, HYCC1

Caption: Downregulation of miR-34c-3p leads to elevated expression of NCKAP1, which arrests the cell cycle in G2/M phase through RB1/P53 pathway and inhibits cell growth in HCC cell lines
